Text mining of the figure suggests these Homo sapiens genes: MTOR, DEPTOR, EIF4E

Caption: The different roles of mTOR signaling in stress granules assembly. A. The activation of mTOR-S6 kinase pathway facilitates malignant progression of malignant tumor, and also promotes SGs assembly. The mTOR-S6 kinase pathway can promote SG assembly in response to mild oxidative stress by eIF2α phosphorylation, and mTOR/4EBP1/eIF4E axis enhances the ability of SGs assembly. B. mTORC1 is a main activator of translation, and thus translation arrest through mTORC1 inhibition may has potential to induce SGs assembly.
Paper: Understanding the roles of stress granule during chemotherapy for patients with malignant tumors. Yuting Zhan, et al. Am J Cancer Res. 2020;10(8):2226-2241. PMC7471355, F3
Pathway figure: Different roles of mTOR signaling in stress granules assembly
